Pentose Phosphate Cycle in Lactiplantibacillus plantarum WCFS1
Subsystem of OptFlux repository model iBT721, a genome-scale metabolic model of Lactiplantibacillus plantarum WCFS1. It holds 1 reaction and 2 genes.

1. ribose 5 phosphate isomerase, EC 5.3.1.6
   alpha D Ribose 5 phosphate <-> D Ribulose 5 phosphate  (cytosol)
   Genes: lp_0354 or lp_0602

Genes: lp_0354, lp_0602